AAur_4078 regulon
Arthrobacter aurescens TC1, RegPrecise 3

Biological process: Galactosides utilization
Regulator family: LacI
Regulator locus tag: AAur_4078
Regulog: AAur_4078 - Micrococcineae
Regulator type: Transcription factor
Regulation mode: repressor
Size: 5 genes in 2 operons
Method: comparative genomics reconstruction; positions are relative to the first gene's start codon

Regulated operons:
Operon SAV_1326-SAV_1327-SAV_1328-SAV_1329
  Sites: AACTGTGTGCGCTCCCAGTA at -177 (score 5.9); AACTGGAACCGCTCACAGTC at -90 (score 5.9)
  SAV_1326 (AAur_4081): Predicted galactosides ABC transporter, substrate-binding protein
  SAV_1327 (AAur_4080): Predicted galactosides ABC transporter, permease protein 1
  SAV_1328 (AAur_4079): Predicted galactosides ABC transporter, permease protein 2
  SAV_1329 (AAur_4078): Predicted galactosides utilization transcriptional regulator, LacI-family
Operon lacA
  Sites: GACTGTGAGCGGTTCCAGTT at -123 (score 5.9); TACTGGGAGCGCACACAGTT at -36 (score 5.9)
  lacA (AAur_4082): Beta-galactosidase (EC 3.2.1.23)
